MNXR152484: UDP-glucose:isoflavone 7-O-beta-D-glucosyltransferase

Reaction: UDP (MNXM1102128) + ononin (MNXM733814) = formononetin (MNXM1232) + UDP-alpha-D-glucose (MNXM1364019)
Mass and charge balanced.
EC numbers: 2.4.1.170 (isoflavone 7-O-glucosyltransferase)

The same reaction in each source database:
- KEGG R07729 (UDP-glucose:isoflavone 7-O-beta-D-glucosyltransferase): Formononetin + UDP-glucose <=> Ononin + UDP
- MetaCyc RXN-4761: UDP-alpha-D-glucose + formononetin => H+ + ononin + UDP
- Rhea 17497: formononetin + UDP-alpha-D-glucose = ononin + UDP
- ModelSEED rxn07543 (UDP-glucose:isoflavone 7-O-beta-D-glucosyltransferase; R07729): UDP-glucose + H+ + Formononetin = UDP + Ononin
- ModelSEED rxn24007 (RXN-4761.c): H+ + Formononetin + UDP-GLUCOSE = UDP + Ononin
